Isogloboside iGb4Cer (d18:1(4E))

SwissLipids class SLM:000758268.
Synonyms: iGb4Cer
Parent class: Isogloboside iGb4Cer
Formula: C45H79N2O23R
SMILES: O([C@@H]1[C@H](O[C@@H](OC[C@@H]([C@@H](/C=C/CCCCCCCCCCCCC)O)NC(=O)*)[C@@H]([C@H]1O)O)CO)[C@@H]2O[C@@H]([C@@H]([C@@H]([C@H]2O)O[C@H]3O[C@@H]([C@@H]([C@@H]([C@H]3O)O[C@H]4[C@@H]([C@H]([C@H]([C@@H](CO)O4)O)O)NC(C)=O)O)CO)O)CO
ChEBI: CHEBI:35083
Lipid structures in the class: 85